E2f5 (E2F transcription factor 5)
Mus musculus, TRRUST v2

Content: regulatory links found by sentence-based text mining and checked by hand

Targets, direction not stated (1):
- Mir449a (microRNA 449a): PMID 19056356
